A biochemical reaction

## Equation
4-Hydroxyphenylacetate + Oxygen + NADPH + H+ <=> Homogentisate + NADP+ + H2O

## Compounds
* H2O (C00001, H2O)
* NADPH (C00005, C21H30N7O17P3)
* NADP+ (C00006, C21H29N7O17P3)
* Oxygen (C00007, O2)
* H+ (C00080, H)
* Homogentisate (C00544, C8H8O4)
* 4-Hydroxyphenylacetate (C00642, C8H8O3)

## Substrate-product pairs
* NADPH / NADP+ (RC00001)
* Homogentisate / 4-Hydroxyphenylacetate (RC00193)

## Pathways
* Tyrosine metabolism (map00350)
* Microbial metabolism in diverse environments (map01120)

This reaction is 4-hydroxyphenylacetate,NADPH:oxygen oxidoreductase (1-hydroxylating).
KEGG reaction R02516

## Enzymes
* 4-hydroxyphenylacetate 1-monooxygenase (EC 1.14.13.18)

## Comment
* multi-step reaction
* NADH (see R02514)

## Cross-references
* RHEA: 15160
